PCE (cpd04166) in ModelSEED biochemistry

formula C2Cl4, charge 0, mass 164.0; SMILES ClC(Cl)=C(Cl)Cl; InChIKey CYTYCFOTNPOANT-UHFFFAOYSA-N

Synonyms: 1,1,2,2-tetrachloroethylene; PERC; PERK; Perchloroethylene; Tetrachloraethen; Tetrachloroethene; ethylene tetrachloride; perchloroethylene

KEGG C06789; MetaCyc TETRACHLOROETHENE; ChEBI 17300

Formed in:
- Cl- + TCE + A <=> PCE + AH2 (rxn06965, EC 1.97.1.8)
- H+ + Cl- + TCE + Acceptor <=> PCE + Donor-H2 (rxn17374, EC 1.97.1.8)
- Cl- + TCE + Sulfur-Acceptors <=> H+ + PCE + Donor-H2 (rxn49342)
Consumed in:
- H+ + PCE <=> Cl- + TCE (rxn03790, EC 1.97.1.8)